resiquimod
Type: synthetic organic

Targets:
1. TLR7 [TLR7] (agonist, non-selective; pEC50 5.9; human; PMID 11812998, 12032557, 29152046)
2. TLR8 [TLR8] (agonist, non-selective; pEC50 5.2; human; PMID 11812998, 12032557, 29152046)